Xylan degradation in Aspergillus tubingensis

Class: Glycan degradation

Member: Endo-1,4-beta-xylanase A, gene xynA, UniProt P55331, EC 3.2.1.8
  Endohydrolysis of (1->4)-beta-D-xylosidic linkages in xylans.
  Location: Secreted
